STT3B
Organism: Homo sapiens
Identifier: Q8TCJ2
Protein name: Dolichyl-diphosphooligosaccharide--protein glycosyltransferase subunit STT3B

Regulation collected from pathway and interaction resources:
- AR (Androgen receptor) regulates transcription of STT3B [HTRIdb; PMID 20610535]
- FOXP3 (Forkhead box protein P3) regulates transcription of STT3B [HTRIdb; PMID 20554955]
- Binding partners, no direction known: MAGT1 [BioGRID, HINT; PMID 28720733, 31831667, 35271311]; RPN1 [HINT, IntAct; PMID 19167329, 31831667, 35271311, 30021884]

Intercellular roles and location: cell surface, intracellular, transmembrane